MNXR155780: reaction in the MetaNetX namespace

Reaction: (3S,5S)-3,5-diaminohexanoate = (3S)-3,6-diaminohexanoate
Not balanced or not checked.
Compounds:
- (3S,5S)-3,5-diaminohexanoate (MNXM1092788; biggM:dah35)
- (3S)-3,6-diaminohexanoate (MNXM1865; chebi:57434), C6H15N2O2, charge 1, SMILES [NH3+]CCC[C@H]([NH3+])CC(=O)[O-]

The same reaction in each source database:
- BiGG DH36M: H+ + (3S,5S)-3,5-diaminohexanoate = (3S)-3,6-Diaminohexanoate
